pou6f2 (ZFIN:ZDB-GENE-091118-71)
Organism: Danio rerio
Type: Gene Ontology causal activity model

Annotated activities:
- pou6f2 acts causally upstream of or within regeneration [mutant phenotype: PMID 25190811]
- pou6f2 has protein binding; input apobec2b [physical interaction: PMID 25190811]
- pou6f2 has protein binding; input apobec2a [physical interaction: PMID 25190811]
- pou6f2 has sequence-specific DNA binding [direct assay: PMID 25190811]